Organism: Arabidopsis thaliana

Ligands in cell-cell communication lists:
PAP3 (Purple acid phosphatase 3): listed by PlantPhoneDB; from IntAct; from BIOGRID

Receptor: CNGC19
Protein name: Putative cyclic nucleotide-gated ion channel 19